CEP250 (Homo sapiens): relations recorded in Comparative Toxicogenomics Database
This database curates links between chemicals and genes. Its gene-to-gene pairs are inferred by rule, often only because both genes are linked to the same chemical, so the cited papers may not show a direct effect.

CEP250 has its expression controlled by INS [PMID 28628672].
CEP250 has its state changed by AQP7 [PMID 11972053, 32406909]; AQP9 [PMID 11972053, 19341753, 32406909]; AS3MT [PMID 28537708, 32406909]; CTSL [PMID 23968587, 32406909]; GSTO1 [PMID 16930657, 32406909]; PNP [PMID 12928150, 19248796, 32406909]; SLCO1B1 [PMID 16479312, 32406909].
CEP250 is affected by 3-isobutyl-1-methyl-7H-xanthine [PMID 28628672]; 4,4'-sulfonyldiphenol [PMID 28628672]; Arsenic [PMID 25304211]; CGP 52608 [PMID 28238834]; FR900359 [PMID 37730182]; S-(1,2-dichlorovinyl)-L-cysteine [PMID 35811015]; aflatoxin B1 [PMID 22100608]; arsenite(3-) [PMID 32406909]; bisphenol F [PMID 28628672]; caffeine [PMID 35688186]; copper(II) sulfate [PMID 19549813]; cyclosporin A [PMID 27989131]; dexamethasone [PMID 28628672]; dicrotophos [PMID 28302478]; indometacin [PMID 28628672]; lipopolysaccharide [PMID 35811015]; lithium chloride [PMID 23527032]; methylisothiazolinone [PMID 31629900]; paracetamol [PMID 22230336]; sunitinib [PMID 31533062]; xylitol [PMID 32275922].
CEP250 is in a complex with G3BP1; RORA.